Hepatitis A virus protease 3C
KEGG ortholog K25922
EC: 3.4.22.28

Pathways:
- Virion - Hepatitis viruses (map03272)

Functional classification:
- KEGG Orthology (KO) > Brite Hierarchies > Protein families: metabolism > Peptidases and inhibitors
- KEGG Orthology (KO) > Brite Hierarchies > Viral protein families > Viral proteins
- Enzymes > 3. Hydrolases > 3.4  Acting on peptide bonds (peptidases) > 3.4.22  Cysteine endopeptidases > 3.4.22.28  picornain 3C
- Peptidases and inhibitors > Cysteine peptidases > Family C3: picornain family
- Viral proteins > +ssRNA viruses > Hepatitis A virus (Hepatovirus A)

References:
- Cohen JI et al. Complete nucleotide sequence of wild-type hepatitis A virus: comparison with different strains of hepatitis A virus and other picornaviruses. J Virol 61:50-9 (1987) PMID:3023706
- Jia XY et al. Proteolytic activity of hepatitis A virus 3C protein. J Virol 65:2595-600 (1991) PMID:1850033
